Pathway figure: Mechanistic pathway for C–H arylation of imidazo[1,2-a]pyridine
Paper: Recent advances on the transition-metal-catalyzed synthesis of imidazopyridines: an updated coverage. Gagandeep Kour Reen, et al. Beilstein J Org Chem. 2019;15:1612-1704. PMC6664406, S171
